# L10_leader regulon

Organism: Cyanothece sp. PCC 8801
Source: RegPrecise 3
Regulator type: RNA regulatory element
Size: 2 genes in 1 operons
Method: comparative genomics reconstruction; positions are relative to the first gene's start codon

Regulated operons:
Operon rplJ-rplL
  Element: AATGCTTGTTTGGCT... at -216 (score 49.1)
  rplJ (PCC8801_1738): 50S ribosomal protein L10
  rplL (PCC8801_1737): ribosomal protein L7/L12

Biological process: Ribosome biogenesis
Regulator family: RF00557
Regulog: L10_leader - Cyanobacteria
